stu-19 (WB:WBGene00006304)
GO-CAM causal activity model. Organism: Caenorhabditis elegans.

Annotated activities:
- WBGene00006304 acts causally upstream of or within embryo development ending in birth or egg hatching [mutant phenotype: PMID 9649522]
- WBGene00006304 acts causally upstream of or within mitotic cell cycle [mutant phenotype: PMID 9649522]